Pathway figure: ICI myocarditis
Paper: A review of immune checkpoint inhibitor-associated myocarditis: Epidemiology, pathogenesis, and biomarkers. Le Xu, et al. Hum Vaccin Immunother. 2025 Jun 12;21(1). PMC12164393, F2
Automatic matches of the figure's words to Homo sapiens gene names (unchecked): CCL3, CCL5, CCL4, CXCL10, CXCL11, ANGPTL2, MANF, TH

Caption: Mechanism of ICI myocarditis. (a) IFN-γ is a pro-inflammatory factor, however, exhibits anti-inflammatory effects in the myocardium. Elevated levels of IFN-γ induce PD-L1 overexpression in cardiomyocytes when PD-L1 is deficient or when there is inflammation. This unique regulatory effect protects cardiomyocytes from T cell attack. PD-L1 inhibitors block this negative feedback regulation, leading to ICI myocarditis. Treg cells are suppressed by ICI and therefore lose their ability to suppress effector T cells. (b) Exosomes from ICI-treated macrophages can induce senescence-associated injury in cardiomyocytes by modulating the miR-34a-5p/PNUTS signaling pathway. ICI reduces serum 17β-estradiol concentrations, leading to downregulation of MANF/HSPA5 in cardiomyocytes. MANF and HSPA5 are essential for attenuating myocardial inflammation in ICI myocarditis. ANGPTL2 promotes the expression of chemokines such as CCL3/4/5 and CXCL10/11 leading to T cell recruitment. (c) The expansion of Temra cells, Th17 cells, etc. Was found on patients with ICI myocarditis, and they cause damage to cardiomyocytes through multiple pathways
